Ortholog: L-gulonate 3-dehydrogenase
KEGG ortholog K13247
Symbol: CRYL1
EC: 1.1.1.45

Reactions catalysed
L-Gulonate + NAD+ <=> 3-Dehydro-L-gulonate + NADH + H+ (R02640)

Pathways
Pentose and glucuronate interconversions (map00040)
Metabolic pathways (map01100)

Modules
Glucuronate pathway (uronate pathway) (M00014)

Functional classification
Enzymes > 1. Oxidoreductases > 1.1  Acting on the CH-OH group of donors > 1.1.1  With NAD+ or NADP+ as acceptor > 1.1.1.45  L-gulonate 3-dehydrogenase

Genes in model organisms
Homo sapiens (human): CRYL1
Mus musculus (house mouse): Cryl1
Drosophila melanogaster (fruit fly): Had2, Had1
Caenorhabditis elegans (nematode): Y71F9B.9
Rattus norvegicus (rat): Cryl1
Danio rerio (zebrafish): cryl1

Cross-references
GO: 0050104

References
Ishikura S et al. Structural and functional characterization of rabbit and human L-gulonate 3-dehydrogenase. J Biochem 137:303-14 (2005) doi:10.1093/jb/mvi033
